Pathway figure: Affected TCA cycle proteins in GF HLCs compared to SM HLCs
Paper: Comparative analysis of small molecule and growth factor-derived human induced pluripotent stem cell-derived hepatocyte-like cells. Faizal Z. Asumda, et al. Front Cell Dev Biol. 2025;13(NA). PMC12240953, F5

Caption: Affected TCA cycle proteins in GF HLCs compared to SM HLCs. Graphical representation of the differentially expressed proteins in the central carbon metabolism pathway. Upregulated proteins are represented in red and downregulated proteins are represented in blue
